Reaction: L-galactose + NADP(+) = L-galactono-1,5-lactone + H(+) + NADPH
Mass and charge balanced.
Compounds:
- L-galactose (MNXM1092989; chebi:37619), C6H12O6, charge 0, SMILES OC[C@@H]1OC(O)[C@@H](O)[C@H](O)[C@@H]1O
- NADP(+) (MNXM5; chebi:58349), C21H25N7O17P3, charge -3, SMILES NC(=O)C1=CC=C[N+]([C@@H]2O[C@H](COP(=O)([O-])OP(=O)([O-])OC[C@H]3O[C@@H](N4C=NC5=C4N=CN=C5N)[C@H](OP(=O)([O-])[O-])[C@@H]3O)[C@@H](O)[C@H]2O)=C1
- L-galactono-1,5-lactone (MNXM147496; chebi:182410), C6H10O6, charge 0, SMILES O=C1O[C@@H](CO)[C@@H](O)[C@@H](O)[C@@H]1O
- H(+) (MNXM1; mnx:PROTON), H, charge 1, SMILES [H+]
- NADPH (MNXM738702; chebi:57783), C21H26N7O17P3, charge -4, SMILES NC(=O)C1=CN([C@@H]2O[C@H](COP(=O)([O-])OP(=O)([O-])OC[C@H]3O[C@@H](N4C=NC5=C4N=CN=C5N)[C@H](OP(=O)([O-])[O-])[C@@H]3O)[C@@H](O)[C@H]2O)C=CC1

The same reaction in each source database:
- KEGG: L-Galactose + NADP+ <=> L-Galactono-1,5-lactone + NADPH + H+
- MetaCyc: L-galactopyranose + NADP+ => L-galactono-1,5-lactone + NADPH + H+
- ModelSEED: NADP + L-Galactose = NADPH + H+ + L-galactono-1,5-lactone

Names: L-galactose:NADP+ oxidoreductase
EC numbers: 1.1.1; 1.1.1.-
Source identifiers: KEGG R12156, MetaCyc RXN-15924, ModelSEED rxn40670
MetaNetX MNXR119713
